Methylene Blue
Homo sapiens, Comparative Toxicogenomics Database, MeSH D008751

Methylene Blue results in decreased activity of protein:
- ACHE (PMID 33844597)
- MAOB (PMID 21554916)

Methylene Blue results in increased activity of protein:
- G6PD, PGD (PMID 1901343)

Methylene Blue results in decreased expression of protein:
- MAPT (PMID 16930453)

Methylene Blue results in decreased phosphorylation of protein modified form:
- MAPT (PMID 24556215)

Methylene Blue results in increased expression of mRNA:
- MAPT (PMID 16930453)

Methylene Blue affects the activity of protein:
- TP53 (PMID 35435491)

Interactions in context:
- Methylene Blue inhibits the reaction [GSTP1 protein results in increased metabolism of 1-chloro-2,4-dinitrobenzene-glutathione conjugate] (PMID 23769903)
- Methylene Blue inhibits the reaction [IYD protein results in increased metabolism of Monoiodotyrosine] (PMID 33352258)
- Methylene Blue inhibits the reaction [MAOB protein results in increased oxidation of 1-Methyl-4-phenyl-1,2,3,6-tetrahydropyridine] (PMID 21554916)

Effects on cell and tissue processes:
- Methylene Blue affects ATP biosynthetic process, in HCT116 Cells (PMID 35435491)
- Methylene Blue inhibits the reaction [MAPT protein mutant form results in increased cellular response to DNA damage stimulus], in Cerebral Cortex (PMID 24556215)
- Methylene Blue inhibits the reaction [MAPT protein mutant form results in increased cellular response to DNA damage stimulus], in Hippocampus (PMID 24556215)
- [Methylene Blue co-treated with MAPT protein mutant form] results in increased DNA replication, in Mitochondria (PMID 24556215)
- [Methylene Blue co-treated with MAPT protein mutant form] results in increased superoxide dismutase activity (PMID 24556215)
- Methylene Blue inhibits the reaction [NPPC protein results in increased vasodilation], in Cerebral Cortex, Arterioles (PMID 9059852)
- Methylene Blue inhibits the reaction [Sildenafil Citrate results in increased vasodilation], in Chorion, Arteries (PMID 19389232)
